Selenocysteinyl-tRNA(Sec) biosynthesis in Clostridium tetani (strain Massachusetts / E88)

Class: Aminoacyl-tRNA biosynthesis

Sub-pathway: L-seryl-tRNA(Sec) from L-serine and tRNA(Sec)
Step 1 of 1: Serine--tRNA ligase, gene serS (CTC_00081), UniProt Q899T6, EC 6.1.1.11
  tRNA(Ser) + L-serine + ATP = L-seryl-tRNA(Ser) + AMP + diphosphate + H(+) [RHEA:12292]
  tRNA(Sec) + L-serine + ATP = L-seryl-tRNA(Sec) + AMP + diphosphate + H(+) [RHEA:42580]
  Location: Cytoplasm
  Evidence for the pathway: by sequence model
